cellulose and hemicellulose degradation (cellulolosome)

Source: MetaCyc pathway diagram

Processes:
1. a (1→4)-β-D-xylan + H2O => a (1->4)-β-D-xylan oligosaccharide
   catalysed by: XynC; XynY; CelJ; XynD; XlnA; XynA [envelope]; bifunctional xylanase/deacetylase; XynA; endo-1,4-β-xylanase; XynZ
2. H2O + a feruloyl-polysaccharide => a polysaccharide + ferulate + H+
   catalysed by: XynZ; FaeA; XynY
3. H2O + a xyloglucan => a xyloglucan cellotetraose
   catalysed by: XghA

Identifier: PWY-6784
